Pathway figure: Conceptual Circuit Model for How External Warming Induces and Links Sleep and Body CoolingSkin warming activates a pathway that runs through the spinal cord and is relayed by glutamatergic neurons in the lateral parabrachial nucleus [, , ]
Paper: A Neuronal Hub Binding Sleep Initiation and Body Cooling in Response to a Warm External Stimulus. Edward C. Harding, et al. Curr Biol. 2018 Jul 23;28(14):2263-2273.e4. PMC6078908, F6
Automatic matches of the figure's words to Homo sapiens gene names (unchecked): MPO, NOS1, LPO

Caption: Conceptual Circuit Model for How External Warming Induces and Links Sleep and Body CoolingSkin warming activates a pathway that runs through the spinal cord and is relayed by glutamatergic neurons in the lateral parabrachial nucleus [, , ]. This activates the Nos1-positive glutamatergic neurons in MnPO-MPO whose output drives GABAergic neurons in both MPO and GABAergic neurons in the lateral preoptic (LPO) areas []. Others have demonstrated that activating glutamatergic cells in MnPO-MPO induces hypothermia [, ] and that GABAergic neurons in the MnPO-MPO area do not regulate body temperature [, ]. We suggest the MPO GABA neurons inhibit monoaminergic arousal pathways, such as the histaminergic tuberomammillary nucleus, resulting in sleep; by contrast, the LPO GABA neurons inhibit both heat-promoting glutamatergic and GABAergic neurons in the dorsomedial hypothalamus (DM), resulting in body cooling [].
